hydrazine synthase
EC 1.7.2.7
Class: Oxidoreductases > Acting on other nitrogenous compounds as donors > With a cytochrome as acceptor
Systematic name: hydrazine:ferricytochrome-c oxidoreductase
Also called: HZS

Reaction
hydrazine + H2O + 3 ferricytochrome c = nitric oxide + ammonium + 3 ferrocytochrome c

Reactions in KEGG
Nitric oxide + Ammonia + 3 Ferrocytochrome c <=> Hydrazine + H2O + 3 Ferricytochrome c (R09799)

Substrates
hydrazine; H2O; ferricytochrome c

Products
nitric oxide; ammonium; ferrocytochrome c

Pathways
Nitrogen metabolism (map00910)
Metabolic pathways (map01100)
Microbial metabolism in diverse environments (map01120)
Nitrogen cycle (map01310)

Comment
The enzyme, characterized from anaerobic ammonia oxidizers (anammox bacteria), is one of only a few enzymes that are known to form an N-N bond (other examples include EC 1.7.1.14, nitric oxide reductase [NAD(P)+, nitrous oxide-forming] and EC 4.8.1.1, L-piperazate synthase). The enzyme from the bacterium Candidatus Kuenenia stuttgartiensis is a dimer of heterotrimers and contains multiple c-type cytochromes.

Orthologs
hydrazine synthase subunit (K20933)
hydrazine synthase subunit (K20932)
hydrazine synthase subunit (K20934)

History
EC 1.7.2.7 created 2016, modified 2021

References
Kartal B et al. Molecular mechanism of anaerobic ammonium oxidation. Nature 479:127-30 (2011) PMID:21964329
Dietl A et al. The inner workings of the hydrazine synthase multiprotein complex. Nature 527:394-7 (2015) PMID:26479033
